Equation: (+)-kolavenyl diphosphate + H2O = (+)-kolavelool + diphosphate
Participants:
- (+)-kolavenyl diphosphate [(+)-kolavenyl diphosphate(3−)]: CHEBI:138311; formula C20H33O7P2, charge -3; SMILES CC1=CCC[C@H]2[C@](C)(CC/C(C)=C/COP(=O)([O-])OP(=O)([O-])[O-])[C@@H](C)CC[C@]12C
- H2O [water]: CHEBI:15377; formula H2O, charge 0; SMILES O
- (+)-kolavelool: CHEBI:138313; formula C20H34O, charge 0; SMILES C=CC(C)(O)CC[C@]1(C)[C@@H](C)CC[C@]2(C)C(C)=CCC[C@@H]12
- diphosphate [diphosphate(3−)]: CHEBI:33019; formula HO7P2, charge -3; SMILES O=P([O-])([O-])OP(=O)([O-])O
Reaction SMILES (left to right): [H][C@@]12CCC=C(C)[C@@]1(C)CC[C@H](C)[C@@]2(C)CC/C(C)=C/COP(=O)([O-])OP(=O)([O-])[O-].[H]O[H]>>[H][C@@]12CCC=C(C)[C@@]1(C)CC[C@H](C)[C@@]2(C)CCC(C)(O)C=C.O=P([O-])([O-])OP(=O)([O-])O
Status: approved, chemically balanced.

Enzymes curated in Swiss-Prot (1 proteins, 1 organisms):
- Herpetosiphon aurantiacus (strain ATCC 23779 / DSM 785 / 114-95): Haur_2146 (A9AWD6; experimental; PMID:25694050)

Literature: PMID:25694050

Enzyme classification: EC 3.1.7.12, (+)-kolavelool synthase
Cross-references: MetaCyc RXN-18973; KEGG R11787
Rhea entry RHEA:54672.
